E3 ubiquitin ligase: Trim28 (tripartite motif-containing 28)
Species: Mus musculus
Database: UbiBrowser, known E3 ligase substrates
Description: E3 family: RING

Substrates (1):
- Bcl2a1a (B cell leukemia/lymphoma 2 related protein A1a): Indeed, endogenous TRIM28 and BCL2A1 bind to each other at the mitochondria and TRIM28 knock-down decreases BCL2A1 ubiquitination; PMID 30042493
